Dichlorodiphenyl Dichloroethylene
Mus spretus, Comparative Toxicogenomics Database, MeSH D003633

Dichlorodiphenyl Dichloroethylene results in decreased expression of mRNA:
- AB124611, ADGRV1, ADPRH, AHNAK, AKR1B10, ANG3, APOB, ARL4C, ATF5, ATP8B4, BAIAP2L2, CAPN11, CARNS1, CD300LF, CFAP119, CKMT2, CLDN7, COX8B, CPB1, CTDP1, CTTN, CYCS, CYP2C67, CYP2C68, DLX3, DOCK10, DTD2, ELOVL3, FABP3, FBXO30, FN1, GFRA4, GKN3, GPRC5A, GSN, H2-T3, HDAC1, HRC, IFI47, IGFBP2, IL12RB2, IRS2, KNSTRN, KRT19, MACROH2A2, MAP6D1, MCM10, MED1, MMP17, MUP3, MUP-PS12, MYH1, MYH8, NCOA5, NKD2, NUDCD1, NUDT7, OGDH, OXCT1, PACSIN1, PLXND1, PPFIA3, PRXL2A, PTCH2, RABGAP1, RAPSN, RBM34, RBMS2, RDH12, RNU1B6, RPS6KB2, RS5-8S1, SCARA5, SCN5A, SERPINA3C, SERPINA3H, SERPINB1A, SLC22A7, SNTA1, SULT2A8, TGFBR3L, TMC5, TNNC2, TNNT1, TOE1, TRAK2, TRP53RKB, TUSC1, VWA3B, XNTRPC (PMID 29554563)
- ABP1, AOC3, BCL2L1, CD4, CTNNAL1, DCLRE1C, DNAJC5, EPO, EPX, FANCG, GPX2, GPX5, GPX6, HSPA2, HUS1, ITGAL, MMP10, MMP13, MMP7, MMP8, MMP9, MPO, NOS2, PKLR, PMAIP1, TPO (PMID 28651089)

Dichlorodiphenyl Dichloroethylene results in increased expression of mRNA:
- ABCC3, ADH1, AKIP1, AKR1C19, AREL1, BHLHE40, BLVRB, BPHL, CCL9, CCNL2, CD36, CES1G, CFL1, CHN2, COL16A1, CREG1, CRYL1, CSNK2A1, CSTB, CYP2A4, CYP2B10, CYP2B13, CYP2C37, CYP2C38, CYP2C39, CYP2C54, CYP2C55, CYP3A41B, CYP4A32, DBP, GADD45B, GAPDH, GCLC, GDF15, GSTM1, GSTM2, GSTM3, GSTM4, GSTM6, GSTT1, GSTT2, IFITM2, INMT, KCNT2, LIPF, LMNB2, MAPRE3, ME1, MGST3, MKNK2, MKRN2OS, NFKBIB, NHERF1, PFN1, PLA2G12A, PLK3, PMP22, POR, PRELP, RARRES1, REEP6, REX1BD, RPL17, RRAS, SERPINA6, SHMT2, SIVA1, SLC16A12, SLC25A14, SLC25A23, SLC25A37, SLCO1A4, SMIM22, SMPD3, SRXN1, STBD1, SUCLG2, SUMO2, TIMM13, TMEM106C, TPMT, TRPV4, UGT2A3, UGT2B35, UGT2B36, UGT2B37, UGT2B38, UGT2B5, VNN1 (PMID 29554563)
- AHR, APRT, BAX, CASP3, DDC, DDIT3, DNAJA2, DNAJA3, DNAJB2, DNAJC4, EPHX2, GPX1, HSPA1B, HSPB1, MB, MBD4, MYC, PLA2G1B, PRDX1, PRDX2, PRDX6, SOD1, TGFBI, TXNRD2, XPA (PMID 28651089)

Dichlorodiphenyl Dichloroethylene results in decreased expression of protein:
- ACTA1, ACTB, ACTG1, ATP5F1B, FBP1, KRT71, RIDA, SELENBP1, YWHAG (PMID 29481894)
- MMP17 (PMID 29554563)

Dichlorodiphenyl Dichloroethylene results in increased expression of protein:
- GPX1, KLC1, MNS1, MUP1, PDIA6, RGN (PMID 29481894)
- RARRES1 (PMID 29554563)

Dichlorodiphenyl Dichloroethylene results in increased activity of protein:
- GAPDH (PMID 29554563)

Interactions in context:
- Sodium Selenite inhibits the reaction [Dichlorodiphenyl Dichloroethylene results in decreased expression of KRT71 protein] (PMID 29481894)
- Sodium Selenite inhibits the reaction [Dichlorodiphenyl Dichloroethylene results in increased expression of MUP1 protein] (PMID 29481894)
- Sodium Selenite inhibits the reaction [Dichlorodiphenyl Dichloroethylene results in increased expression of PDIA6 protein] (PMID 29481894)

Effects on cell and tissue processes:
- Dichlorodiphenyl Dichloroethylene results in decreased glutathione peroxidase activity, in Liver (PMID 29481894)
- Sodium Selenite inhibits the reaction [Dichlorodiphenyl Dichloroethylene results in decreased glutathione peroxidase activity], in Liver (PMID 29481894)
- Dichlorodiphenyl Dichloroethylene results in increased glutathione transferase activity, in Liver (PMID 29554563)
- Dichlorodiphenyl Dichloroethylene results in increased lactate dehydrogenase activity, in Liver (PMID 29481894)
- Sodium Selenite inhibits the reaction [Dichlorodiphenyl Dichloroethylene results in increased lactate dehydrogenase activity], in Liver (PMID 29481894)
- Dichlorodiphenyl Dichloroethylene results in increased lipid catabolic process, in Liver (PMID 29481894)
- Sodium Selenite inhibits the reaction [Dichlorodiphenyl Dichloroethylene results in increased lipid catabolic process], in Liver (PMID 29481894)
- Dichlorodiphenyl Dichloroethylene results in increased vacuole organization, in Liver (PMID 29554563)
